Gaucher Disease: Basic and Translational Science Needs for More Complete Therapy and Management
Gaucher Disease: Basic and Translational Science Needs for More Complete Therapy and Management. Gregory A. Grabowski, et al. Mol Genet Metab. ;132(2):59-75. PMC8809485, F2

Schematic of the stress responses of cells to untreated Gaucher disease. The specific cellular response varies with cell type, but innate immune cells (macrophages of various ontogenies, microglia, and dendritic cells) evoke many of the indicated pathways leading to multiple different types of programmed cell death. The major features result from lysosomal stresses due to excess GCs ad GSs leading to disruption of the autophagy/lysosomal system from destabilization of the lysosomal and autophagosome membranes. Such disruption leads to dissociation of mTORC1 from the lysosomal membrane making it inactivate for the phosphorylation of TFEB/TFE3. These factors then enter the nucleus and activate the transcription of genes involved in autophagic, lysosomal biogenesis and enzymes, peroxisomal biogenesis and enzymes while the pathways for lipogenesis and adipogenesis are blocked by in inactivation of Lipin 1. Components of the mitochondria are also disrupted with resultant disruption of the oxidative pathways (not shown). The overall effects lead directly or indirectly to proinflammatory activation through cell dependent cell death pathways. The damage to various organellar membranes is shown as dashed circles and the resultant effects on substrates and precursors are shown in dashed lines. The diminished or altered function of the various organellar pathways indicate the degrees of metabolic disturbance. Dissection of these cellular-specific pathway abnormalities should provide for identification of potential modifiers of GD expression within and among phenotypes.

Automatic matches of the figure's words to Homo sapiens gene names (unchecked): TFEB, TFE3, IL1B, NLRP3, TBK1, AN, RIPK1, RIPK3, RHEB
Automatic matches of the figure's words to Mus musculus gene names (unchecked): Tfeb, Tfe3, Nlrp3, Tbk1, fa, Ripk1, Ripk3, Rheb
